Protein: CLDN5 (claudin 5)
Species: Homo sapiens
Database: PhosphoSitePlus regulatory sites
Protein type: Cytoskeletal; Membrane protein, integral; Membrane protein, multi-pass
UniProt: O00501

Modified sites with a known effect (1):
- Y148 phosphorylation: NIVVREFyDPSVPVS | domain PMP22_Claudin | process: cytoskeletal reorganization | PMID 22671590
